Curated chemical-gene interactions, Comparative Toxicogenomics Database
Organism: Mus musculus

Interactions in context:
- the compound inhibits the reaction [[TNFSF11 protein co-treated with Pyruvaldehyde] results in decreased activity of ACP5 protein] (PMID 31369791)
- the compound inhibits the reaction [[Streptozocin co-treated with Dietary Fats] results in decreased expression of ADIPOQ protein] (PMID 37482253)
- the compound inhibits the reaction [Pyruvaldehyde results in increased cleavage of AGER protein] (PMID 29148590)
- the compound inhibits the reaction [[TNFSF11 protein co-treated with Pyruvaldehyde] results in increased expression of AKT2 mRNA] (PMID 31369791)
- the compound inhibits the reaction [triptolide results in increased expression of BAX protein] (PMID 38735593)
- the compound inhibits the reaction [triptolide results in decreased expression of BCL2 protein] (PMID 38735593)
- NFE2L2 protein affects the reaction [the compound inhibits the reaction [triptolide results in decreased expression of BCL2 protein]] (PMID 38735593)
- the compound inhibits the reaction [triptolide results in increased cleavage of CASP3 protein] (PMID 38735593)
- NFE2L2 protein affects the reaction [the compound inhibits the reaction [triptolide results in increased cleavage of CASP3 protein]] (PMID 38735593)
- the compound inhibits the reaction [triptolide results in increased cleavage of CASP9 protein] (PMID 38735593)
- NFE2L2 protein affects the reaction [the compound inhibits the reaction [triptolide results in increased cleavage of CASP9 protein]] (PMID 38735593)
- the compound inhibits the reaction [[Streptozocin co-treated with Dietary Fats] results in decreased expression of CAT protein] (PMID 37482253)
- the compound inhibits the reaction [triptolide results in decreased activity of CAT protein] (PMID 38735593)
- XDH protein inhibits the reaction [the compound inhibits the reaction [triptolide results in decreased activity of CAT protein]] (PMID 38735593)
- NFE2L2 protein affects the reaction [the compound inhibits the reaction [triptolide results in decreased activity of CAT1 protein]] (PMID 38735593)
- the compound inhibits the reaction [[Streptozocin co-treated with Dietary Fats] results in increased secretion of CCL2 protein] (PMID 37482253)
- the compound inhibits the reaction [Pyruvaldehyde results in decreased activity of GLO1 protein] (PMID 29148590)
- the compound inhibits the reaction [[TNFSF11 protein co-treated with Pyruvaldehyde] results in decreased expression of GLO1 protein] (PMID 31369791)
- the compound inhibits the reaction [[Streptozocin co-treated with Dietary Fats] results in increased expression of GOT1 protein] (PMID 37482253)
- the compound inhibits the reaction [[Streptozocin co-treated with Dietary Fats] results in increased expression of GPT protein] (PMID 37482253)
- the compound inhibits the reaction [[Streptozocin co-treated with Dietary Fats] results in decreased expression of GPX1 protein] (PMID 37482253)
- the compound inhibits the reaction [Pyruvaldehyde results in decreased expression of HMOX1 protein] (PMID 29148590)
- the compound inhibits the reaction [triptolide results in decreased expression of HMOX1 protein] (PMID 38735593)
- NFE2L2 protein affects the reaction [the compound inhibits the reaction [triptolide results in decreased expression of HMOX1 protein]] (PMID 38735593)
- the compound inhibits the reaction [[Streptozocin co-treated with Dietary Fats] results in increased secretion of IL1B protein] (PMID 37482253)
- the compound inhibits the reaction [Pyruvaldehyde results in increased expression of IL6 protein] (PMID 29148590)
- the compound inhibits the reaction [[Streptozocin co-treated with Dietary Fats] results in increased secretion of IL6 protein] (PMID 37482253)
- the compound inhibits the reaction [[TNFSF11 protein co-treated with Pyruvaldehyde] results in increased expression of MAPK3 mRNA] (PMID 31369791)
- [TNFSF11 protein co-treated with Pyruvaldehyde co-treated with the compound] results in decreased expression of MMP9 mRNA (PMID 31369791)
- the compound inhibits the reaction [[Streptozocin co-treated with Dietary Fats] results in increased expression of MYD88 mRNA] (PMID 37482253)
- the compound inhibits the reaction [[Streptozocin co-treated with Dietary Fats] results in increased expression of MYD88 protein] (PMID 37482253)
- the compound affects the reaction [Pyruvaldehyde affects the expression of NFE2L2 protein] (PMID 29148590)
- the compound inhibits the reaction [triptolide results in decreased expression of NFE2L2 protein] (PMID 38735593)
- NFE2L2 protein affects the reaction [the compound inhibits the reaction [triptolide results in decreased expression of SOD1 protein]] (PMID 38735593)
- the compound inhibits the reaction [[TNFSF11 protein co-treated with Pyruvaldehyde] results in increased expression of OSTM1 mRNA] (PMID 31369791)
- the compound inhibits the reaction [[Streptozocin co-treated with Dietary Fats] results in increased expression of RELA mRNA] (PMID 37482253)
- the compound inhibits the reaction [[Streptozocin co-treated with Dietary Fats] results in increased expression of RELA protein] (PMID 37482253)
- the compound inhibits the reaction [[Streptozocin co-treated with Dietary Fats] results in decreased expression of SOD1 protein] (PMID 37482253)
- the compound inhibits the reaction [triptolide results in decreased expression of SOD1 protein] (PMID 38735593)
- the compound inhibits the reaction [[Streptozocin co-treated with Dietary Fats] results in increased expression of TLR4 mRNA] (PMID 37482253)
- the compound inhibits the reaction [[Streptozocin co-treated with Dietary Fats] results in increased expression of TLR4 protein] (PMID 37482253)
- the compound inhibits the reaction [[Streptozocin co-treated with Dietary Fats] results in increased secretion of TNF protein] (PMID 37482253)
- the compound inhibits the reaction [[Streptozocin co-treated with Dietary Fats] results in increased expression of TRAF6 mRNA] (PMID 37482253)

Effects on cell and tissue processes:
- the compound inhibits the reaction [elesclomol results in increased apoptotic process], in Granulosa Cells, Cell Line (PMID 38735593)
- the compound inhibits the reaction [triptolide results in increased apoptotic process], in Ovary (PMID 38735593)
- the compound inhibits the reaction [triptolide results in increased apoptotic process], in Granulosa Cells, Cell Line (PMID 38735593)
- NFE2L2 protein affects the reaction [the compound inhibits the reaction [triptolide results in increased apoptotic process]], in Granulosa Cells, Cell Line (PMID 38735593)
- XDH protein inhibits the reaction [the compound inhibits the reaction [triptolide results in increased apoptotic process]], in Granulosa Cells, Cell Line (PMID 38735593)
- [the compound co-treated with Pyruvaldehyde] results in increased ATP biosynthetic process, in Bone and Bones, Cell Line (PMID 29148590)
- [[the compound co-treated with Pyruvaldehyde] results in increased ATP biosynthetic process] which results in increased abundance of Adenosine Triphosphate, in Bone and Bones, Cell Line (PMID 29148590)
- the compound inhibits the reaction [TNFSF11 protein results in increased bone resorption], in RAW 264.7 Cells (PMID 31369791)
- the compound inhibits the reaction [[Pyruvaldehyde co-treated with TNFSF11 protein] affects cellular calcium ion homeostasis], in RAW 264.7 Cells, Intracellular Space (PMID 31369791)
- the compound inhibits the reaction [elesclomol results in decreased cellular metabolic process], in Granulosa Cells, Cell Line (PMID 38735593)
- the compound inhibits the reaction [triptolide results in decreased cellular metabolic process], in Granulosa Cells, Cell Line (PMID 38735593)
- the compound inhibits the reaction [[Streptozocin co-treated with Dietary Fats] affects creatinine metabolic process], in Blood, Serum (PMID 37482253)
- the compound inhibits the reaction [triptolide affects generation of ovulation cycle rhythm], in Vagina (PMID 38735593)
- [the compound co-treated with Pyruvaldehyde] results in increased glutathione biosynthetic process, in Bone and Bones, Cell Line (PMID 29148590)
- [[the compound co-treated with Pyruvaldehyde] results in increased glutathione biosynthetic process] which results in increased abundance of Glutathione, in Bone and Bones, Cell Line (PMID 29148590)
- the compound inhibits the reaction [triptolide results in decreased glutathione peroxidase activity], in Ovary (PMID 38735593)
- the compound inhibits the reaction [triptolide results in decreased glutathione peroxidase activity], in Granulosa Cells, Cell Line (PMID 38735593)
- NFE2L2 protein affects the reaction [the compound inhibits the reaction [triptolide results in decreased glutathione peroxidase activity]], in Granulosa Cells, Cell Line (PMID 38735593)
- XDH protein inhibits the reaction [the compound inhibits the reaction [triptolide results in decreased glutathione peroxidase activity]], in Granulosa Cells, Cell Line (PMID 38735593)
- the compound inhibits the reaction [Pyruvaldehyde inhibits the reaction [TNFSF11 protein results in increased osteoclast differentiation]], in RAW 264.7 Cells (PMID 31369791)
- the compound inhibits the reaction [[Streptozocin co-treated with Dietary Fats] results in increased positive regulation of cholesterol biosynthetic process], in Liver (PMID 37482253)
- the compound inhibits the reaction [[Streptozocin co-treated with Dietary Fats] results in increased positive regulation of insulin secretion], in Blood, Serum (PMID 37482253)
- the compound inhibits the reaction [[Streptozocin co-treated with Dietary Fats] results in increased positive regulation of lipid catabolic process], in Kidney (PMID 37482253)
- the compound inhibits the reaction [[Streptozocin co-treated with Dietary Fats] results in increased positive regulation of triglyceride biosynthetic process], in Liver (PMID 37482253)
- the compound inhibits the reaction [Pyruvaldehyde results in increased protein modification process], in Bone and Bones, Cell Line (PMID 29148590)
- the compound inhibits the reaction [[Pyruvaldehyde results in increased protein modification process] which results in increased abundance of imidazolone], in Bone and Bones, Cell Line (PMID 29148590)
- the compound inhibits the reaction [Pyruvaldehyde results in increased reactive oxygen species biosynthetic process], in Bone and Bones, Cell Line, Intracellular Space (PMID 29148590)
- the compound inhibits the reaction [[triptolide results in increased reactive oxygen species metabolic process] which results in increased abundance of Reactive Oxygen Species], in Granulosa Cells, Cell Line (PMID 38735593)
- the compound inhibits the reaction [[triptolide results in increased reactive oxygen species metabolic process] which results in increased abundance of Reactive Oxygen Species], in Ovary (PMID 38735593)
- NFE2L2 protein affects the reaction [the compound inhibits the reaction [[triptolide results in increased reactive oxygen species metabolic process] which results in increased abundance of Reactive Oxygen Species]], in Granulosa Cells, Cell Line (PMID 38735593)
- XDH protein inhibits the reaction [the compound inhibits the reaction [[triptolide results in increased reactive oxygen species metabolic process] which results in increased abundance of Reactive Oxygen Species]], in Granulosa Cells, Cell Line (PMID 38735593)
- the compound inhibits the reaction [[Streptozocin co-treated with Dietary Fats] affects regulation of glucose metabolic process], in Blood (PMID 37482253)
- the compound inhibits the reaction [Pyruvaldehyde affects regulation of mitochondrial membrane potential], in Bone and Bones, Cell Line, Mitochondria (PMID 29148590)
- the compound inhibits the reaction [[Pyruvaldehyde co-treated with TNFSF11 protein] affects regulation of mitochondrial membrane potential], in RAW 264.7 Cells, Mitochondrial Membranes (PMID 31369791)
- the compound inhibits the reaction [[Pyruvaldehyde co-treated with TNFSF11 protein] results in increased superoxide anion generation], in RAW 264.7 Cells, Mitochondrial Membranes (PMID 31369791)
- the compound inhibits the reaction [Pyruvaldehyde results in increased superoxide anion generation], in Bone and Bones, Cell Line, Mitochondria (PMID 29148590)
- the compound inhibits the reaction [triptolide results in decreased superoxide dismutase activity], in Ovary (PMID 38735593)
- the compound inhibits the reaction [triptolide results in decreased superoxide dismutase activity], in Granulosa Cells, Cell Line (PMID 38735593)
- NFE2L2 protein affects the reaction [the compound inhibits the reaction [triptolide results in decreased superoxide dismutase activity]], in Granulosa Cells, Cell Line (PMID 38735593)
- XDH protein inhibits the reaction [the compound inhibits the reaction [triptolide results in decreased superoxide dismutase activity]], in Granulosa Cells, Cell Line (PMID 38735593)

Compound: bergenin (MeSH C006741)
